Pathway figure: Degradation of HIF under normoxic conditions and the HIF signalling pathway under acute ischaemic conditions mediates protection through VEGF, EPO, and CD73
Paper: Identification of Signature Genes of Dilated Cardiomyopathy Using Integrated Bioinformatics Analysis. Zhimin Wu, et al. Int J Mol Sci. 2023 Apr;24(8). PMC10139023, F8
Candidate Homo sapiens genes, from OCR of the figure and alias matching: VHL, PDC, PSMA1, PSMA2, PSMA3, PSMA4, PSMA5, PSMA6, PSMA7, PSMA8, PSMB1, PSMB10, PSMB2, PSMB3, PSMB4, PSMB5, PSMB6, PSMB7, PSMB8, PSMB9, PSMC1, PSMC2, PSMC3, PSMC4, PSMC5, PSMC6, PSMD1, PSMD10, PSMD11, PSMD12, PSMD13, PSMD14, PSMD2, PSMD3, PSMD4, PSMD5, PSMD6, PSMD7, PSMD8, PSMD9, PSME1, PSME2, PSME3, PSMF1, SEM1, USP5, ARNT, ARNT2, BMAL1, HIF1A, EPAS1, HIF3A, NT5E, EPO, TIMP1, EPX, VEGFA, VEGFB, VEGFC, VEGFD, PGF
